# Formaldehyde assimilation, ribulose monophosphate pathway
KEGG module M00345
Class: Pathway modules > Energy metabolism > Methane metabolism

Reaction steps
1) D-Ribulose 5-phosphate + Formaldehyde => D-arabino-Hex-3-ulose 6-phosphate. D-Ribulose 5-phosphate + Formaldehyde <=> D-arabino-Hex-3-ulose 6-phosphate (R05338, EC 4.1.2.43); catalysed by 3-hexulose-6-phosphate synthase (hxlA, K08093), bifunctional enzyme Fae/Hps (fae-hps, K13812), 3-hexulose-6-phosphate synthase / 6-phospho-3-hexuloisomerase (hps-phi, K13831).
2) D-arabino-Hex-3-ulose 6-phosphate => D-Fructose 6-phosphate. D-arabino-Hex-3-ulose 6-phosphate <=> D-Fructose 6-phosphate (R05339, EC 5.3.1.27); catalysed by 6-phospho-3-hexuloisomerase (hxlB, K08094), 3-hexulose-6-phosphate synthase / 6-phospho-3-hexuloisomerase (hps-phi, K13831).
3) D-Fructose 6-phosphate => D-Fructose 1,6-bisphosphate. ATP + D-Fructose 6-phosphate <=> ADP + D-Fructose 1,6-bisphosphate (R00756, EC 2.7.1.11); catalysed by 6-phosphofructokinase 1 (pfkA, PFK, K00850), 6-phosphofructokinase 2 (pfkB, K16370), ATP-dependent phosphofructokinase / diphosphate-dependent phosphofructokinase (pfk, pfp, K21071). Genes: human PFKL, PFKM, PFKP; budding yeast PFK1, PFK2; Arabidopsis PFK5, PFK3, PFK1, PFK6, PFK2, PFK7, PFK4; E. coli pfkA, pfkB.
4) D-Fructose 1,6-bisphosphate => D-Glyceraldehyde 3-phosphate. D-Fructose 1,6-bisphosphate <=> Glycerone phosphate + D-Glyceraldehyde 3-phosphate (R01068, EC 4.1.2.13); catalysed by fructose-bisphosphate aldolase, class II (FBA, fbaA, K01624). Genes: budding yeast FBA1; E. coli fbaA.

Required orthologs, block by block
1) [[3-hexulose-6-phosphate synthase (hxlA, K08093) or bifunctional enzyme Fae/Hps (fae-hps, K13812)], then 6-phospho-3-hexuloisomerase (hxlB, K08094)] or 3-hexulose-6-phosphate synthase / 6-phospho-3-hexuloisomerase (hps-phi, K13831)
2) 6-phosphofructokinase 1 (pfkA, PFK, K00850) or 6-phosphofructokinase 2 (pfkB, K16370) or ATP-dependent phosphofructokinase / diphosphate-dependent phosphofructokinase (pfk, pfp, K21071)
3) fructose-bisphosphate aldolase, class II (FBA, fbaA, K01624)

Logical definition
(((K08093,K13812) K08094),K13831) (K00850,K16370,K21071) K01624

Organisms with the complete set
740 genomes: Bacteria 726, Other 10, Archaea 4
Including Bacillus subtilis subsp. subtilis 168

Pathways
Pentose phosphate pathway (map00030)
Methane metabolism (map00680)
Metabolic pathways (map01100)
Microbial metabolism in diverse environments (map01120)
Carbon metabolism (map01200)
Biosynthesis of amino acids (map01230)

References
Yurimoto H et al. Assimilation, dissimilation, and detoxification of formaldehyde, a central metabolic intermediate of methylotrophic metabolism. Chem Rec 5:367-75 (2005) doi:10.1002/tcr.20056
Koopman FW et al. C(1) compounds as auxiliary substrate for engineered Pseudomonas putida S12. Appl Microbiol Biotechnol 83:705-13 (2009) doi:10.1007/s00253-009-1922-y
